Deactivation of the beta-catenin transactivating complex

Organism: Homo sapiens
Source: Reactome R-HSA-3769402

Part of: TCF dependent signaling in response to WNT

The mechanisms involved in downregulation of TCF-dependent transcription are not yet very well understood. beta-catenin is known to recruit a number of transcriptional repressors, including Reptin, SMRT and NCoR, to the TCF/LEF complex, allowing the transition from activation to repression (Bauer et al, 2000; Weiske et al, 2007; Song and Gelmann, 2008). CTNNBIP1 (also known as ICAT) and Chibby are inhibitors of TCF-dependent signaling that function by binding directly to beta-catenin and preventing interactions with critical components of the transactivation machinery (Takemaru et al, 2003; Li et al, 2008; Tago et al, 2000; Graham et al, 2002; Daniels and Weiss, 2002). Chibby additionally promotes the nuclear export of beta-catenin in conjunction with 14-3-3/YWHAZ proteins (Takemura et al, 2003; Li et al, 2008). A couple of recent studies have also suggested a role for nuclear APC in the disassembly of the beta-catenin activation complex (Hamada and Bienz, 2004; Sierra et al, 2006). It is worth noting that while some of the players involved in the disassembly of the beta-catenin transactivating complex are beginning to be worked out in vitro, the significance of their role in vivo is not yet fully understood, and some can be knocked out with little effect on endogenous WNT signaling (see for instance Voronina et al, 2009).
PMID: 16510874, 10898789, 15525529, 12408825, 12408824, 11080158, 18573912, 19364920, 12712206, 18632669, 18077326

Steps, following the curated links (steps without a link are placed after those that make their inputs):

Reaction 1: CBY1 binds beta-catenin
Chibby (CBY1) is a conserved 126 amino acid protein that acts as an antagonist to the canonical WNT signaling pathway. CBY1 binds to the C-terminal region of beta-catenin and inhibits beta-catenin-dependent signaling by competing for the TCF/LEF binding sites and by promoting beta-catenin nuclear export (Takemaru et al, 2003; Li et al, 2008; Li et al, 2010). Endogenous CBY1 and beta-catenin co-immunoprecipitate from HEK293 cells and overexpression of CBY1 reduces expression of a beta-catenin dependent reporter gene, supporting a functional role for the CBY1-beta-catenin interaction in vivo (Takemaru et al, 2003). Studies with CBY1 knockout mice show only a slight effect on expression of WNT-dependent target genes, however; more work will be required to fully elucidate the role of CBY1 in regulating endogenous WNT signaling (Veronina et al, 2009).
Equation: CBY1 + CTNNB1 => CBY1:CTNNB1
Takes place in: nucleoplasm
Where:
  CBY1:CTNNB1 = complex of CBY1, CTNNB1
PMID: 19940019, 18573912, 19364920, 12712206
Follows, from another pathway: Beta-catenin translocates to the nucleus (in TCF dependent signaling in response to WNT)
Leads to: step 2

Reaction 2: AKT phosphorylates CBY1
CBY1 is phosphorylated in vitro at serine 20 by AKT1 and AKT2. In vivo, this phosphorylation is required for the export of beta-catenin from the nucleus, facilitated by the binding of 14-3-3/YWHAZ proteins to the pS20 residue of CBY1 (Li et al, 2008).
Equation: CBY1:CTNNB1 + ATP => ADP + pS20-CBY1:CTNNB1
Takes place in: nucleoplasm
Enzyme or catalyst: p-AKT1/2, protein serine/threonine kinase activity (EC 2.7.11.-)
Where:
  pS20-CBY1:CTNNB1 = complex of CTNNB1, pS20-CBY1
  pS20-CBY1: with O-phospho-L-serine at 20
  p-AKT1/2 = any of p-T308,S473-AKT1, p-T309,S474-AKT2
  p-T308,S473-AKT1: with O-phospho-L-threonine at 308, O-phospho-L-serine at 473
  p-T309,S474-AKT2: with O-phospho-L-threonine at 309, O-phospho-L-serine at 474
PMID: 18573912
Leads to: step 3

Reaction 3: YWHAZ binds p-CBY:CTNNB1
14-3-3 proteins, represented here as YWHAZ, bind directly to CBY1 after AKT-dependent phosphorylation of CBY1 serine 20. Tagged versions of beta-catenin, CBY1 and 14-3-3/YWHAZ expressed in HEK293 cells co-immunoprecipitate in a CBY1-phosphorylation dependent manner. 14-3-3/YWHAZ binding promotes sequestration of CBY1 and beta-catenin in the cytoplasm, thus antagonizing beta-catenin-dependent transcription (Li et al, 2008).
Equation: YWHAZ + pS20-CBY1:CTNNB1 => YWHAZ:p-S20-CBY:CTNNB1
Takes place in: nucleoplasm
Where:
  YWHAZ:p-S20-CBY:CTNNB1 = complex of YWHAZ, pS20-CBY1:CTNNB1
PMID: 18573912
Leads to: step 4

Reaction 4: XPO1 binds the beta-catenin:CBY complex
CBY1 contains both NLS and NES sequences and continuously shuttles between the cytoplasm and the nucleus. Treatment of cells with leptomycin B (LMB), an inhibitor of XPO1-mediated nuclear export, results in nuclear accumulation of both CBY1 and 14-3-3/YWHAZ proteins (Li et al, 2008; Li et al, 2010). Consistent with this, CBY1 binds to XPO1 in an NES-dependent manner. 14-3-3/YWHAZ enhances the CBY1-XPO1 interaction, possibly by inducing a conformational change that exposes the adjacent NES sequence. Binding of 14-3-3/YWHAZ also inhibits the interaction of CBY1 with alpha-importin, additionally favouring its cytoplasmic localization. CBY1 NES mutants that are incapable of nuclear export show reduced ability to repress a beta-catenin-dependent reporter, and knockdown of endogenous CBY1 causes an accumulation of beta-catenin in the nucleus. These data support a role for CBY1 in the nuclear export of beta-catenin (Li et al, 2010). Despite growing evidence for a role for CBY1 in regulating WNT signaling, a formal requirement for CBY1 in vivo is still lacking.
Equation: XPO1 + YWHAZ:p-S20-CBY:CTNNB1 => XPO1:YWHAZ:p-S20-CBY1:CTNNB1
Takes place in: nucleoplasm
Where:
  XPO1:YWHAZ:p-S20-CBY1:CTNNB1 = complex of XPO1, YWHAZ:p-S20-CBY:CTNNB1
PMID: 19940019
Leads to: step 5

Reaction 5: YWHAZ and XPO1 mediate the nuclear export of beta-catenin
14-3-3/YWHAZ and XPO1 both contribute to the CBY1-mediated nuclear export of beta-catenin (Li et al, 2008; Li et al, 2010). The fate of the tripartite beta-catenin:CBY1:14-3-3/YWHAZ complex in the cytoplasm is unknown, although it may represent a reservoir of beta-catenin available for further signaling. CBY1 may remain associated with 14-3-3/YWHAZ in the cytoplasm, as 14-3-3/YWHAZ binding inhibits binding of alpha-importin to CBY1 (Li et al, 2010) . This suggests the presence of a phosphatase that dephosphorylates S20 on CBY1 to allow binding with alpha-importin and reimport into the nucleus.
Equation: XPO1:YWHAZ:p-S20-CBY1:CTNNB1 [nucleoplasm] => XPO1:YWHAZ:p-S20-CBY1:CTNNB1 [cytosol]
PMID: 19940019, 18573912

Reaction 6: XIAP binds TLE
XIAP (X-linked inhibitor of apoptosis) has three BIR domains with known roles in the degradation of caspases and a C-terminal E3 ligase domain with both anti-apoptotic and non-apoptotic roles (Galban and Duckett, 2010; Burstein et al, 2004). The Drosophila homologue DAIP1 was recently identified in a screen in S2 cells for regulators of Wg signalling (Hanson et al, 2012). Knockdown of XIAP in HEK293 cells reduces WNT3a-induced reporter activity and expression of endogenous WNT target genes without affecting beta-catenin levels or localization. In vitro studies show that XIAP can ubiquitinate all human TLE isoforms, including the truncated isoform Amino-terminal enhancer of split (AES). TLE3 co-immunoprecipitates with XIAP from HEK293 cells in both the presence and absence of WNT signalling, consistent with a constitutive role for XIAP in TLE regulation. XIAP may act either by ubiquitinating free nuclear TLE to reduce the amount available to interact with TCF/LEFs or by ubiquitinating TLE in the context of TCF/LEF transcriptional complexes to promote its dissociation, or both. In support of the latter model, XIAP is pulled down with TCF7L2 (TCF4) in a WNT-dependent manner, and knockdown of XIAP reduces the amount of beta-catenin that co-immunoprecipitates with TCF7L2 (TCF4) upon WNT pathway activation (Hanson et al, 2012).
Equation: XIAP + TLE tetramer => TLE:XIAP
Takes place in: nucleoplasm
Where:
  TLE tetramer = any of TLE1 tetramer, TLE2 tetramer, TLE3 tetramer, TLE4 tetramer
  TLE1 tetramer = complex of 4 TLE1
  TLE2 tetramer = complex of 4 TLE2
  TLE3 tetramer = complex of 4 TLE3
  TLE4 tetramer = complex of 4 TLE4
  TLE:XIAP = complex of XIAP, TLE tetramer
PMID: 22304967, 14685266, 19590513
Follows, from another pathway: Beta-catenin displaces TLE:HDAC1 from TCF/LEF (in Formation of the beta-catenin:TCF transactivating complex)
Leads to: step 7

Reaction 7: XIAP monoubiquinates TLE
XIAP has been shown to ubiquitinate all human isoforms of TLE in vitro, likely in the conserved Q domain. Ubiquitination does not appear to affect the stability, localization or tetramerization of TLE; rather ubiquitination affects the interaction with TCF/LEF. Ubiquitinated TLE3 is not able to bind TCF7L2 (TCF4) in vitro and addition of XIAP to TLE3-TCF7L2 complexes promotes the dissociation of TLE from TCF7L2. Although XIAP ubiquitinates TLE in a constitutive manner, XIAP only co-immunoprecipitates with TCF7L2 upon activation of the WNT signalling pathway. These data support a model where XIAP regulates the interaction between TLE and TCF/LEF by limiting the pool of free nuclear TLE that is available for binding, and by potentially disrupting existing repression complexes at WNT-responsive promoters. By disrupting the interaction between TLE and TCF/LEF, XIAP may facilitate the recruitment of beta-catenin and the establishment of an activation complex at WNT-responsive promoters (Hanson et al, 2012)
Equation: TLE:XIAP + Ubiquitin => ub-TLE:XIAP
Takes place in: nucleoplasm
Enzyme or catalyst: TLE:XIAP, ubiquitin protein ligase activity (active unit: XIAP) (EC 2.3.2.-)
Where:
  Ubiquitin = any of RPS27A(1-76), UBA52(1-76), UBB(1-76), UBB(77-152), UBB(153-228), UBC(1-76), UBC(77-152), UBC(153-228), UBC(229-304), UBC(305-380), UBC(381-456), UBC(457-532), UBC(533-608), UBC(609-684)
  ub-TLE:XIAP = complex of XIAP, ub-TLE
  ub-TLE = any of ub-TLE1 tetramer, ub-TLE2 tetramer, ub-TLE3 tetramer, ub-TLE4 tetramer
  ub-TLE1 tetramer = complex of 4 Ub-TLE1
  Ub-TLE1: with ubiquitinylated lysine
  ub-TLE2 tetramer = complex of 4 Ub-TLE2
  Ub-TLE2: with ubiquitinylated lysine
  ub-TLE3 tetramer = complex of 4 Ub-TLE3
  Ub-TLE3: with ubiquitinylated lysine
  ub-TLE4 tetramer = complex of 4 Ub-TLE4
  Ub-TLE4: with ubiquitinylated lysine
PMID: 22304967
Leads to: step 8

Reaction 8: XIAP dissociates from ub-TLE
After ubiquitinating TLE, XIAP presumably dissociates. The model proposed by Hanson et al suggests the existence of an as-yet unidentified deubiquitinase that removes the ubiquitin from TLE to allow it to rebind to TCF/LEF.
Equation: ub-TLE:XIAP => XIAP + ub-TLE
Takes place in: nucleoplasm
PMID: 22304967

Reaction 9: APC promotes disassembly of beta-catenin transactivation complex
Studies in mouse myoblast and colorectal cancer cell lines show that APC, beta-TrCP and the CTBP corepressor are present at the MYC enhancer at times when beta-catenin and its associated coactivators are also present. Binding of APC is correlated with dissociation of the activator complex and precedes recruitment of TLE1 and HDAC1, suggesting that APC may promote the exchange between activator and repressor complexes at the enhancer (Sierra et al, 2006). CSNK1gamma phosphorylation of APC strongly increases its affinity for beta-catenin, and a phosphorylated APC fragment disrupts the formation of a DNA:LEF1:beta-catenin complex by EMSA, consistent with previous reports (Xing et al, 2003; Xing et al, 2004; Sierra et al, 2006). Because beta-catenin is unable to simultaneously bind APC and TCF/LEF, however, the mechanism of APC recruitment to the enhancer complex is unclear (Sierra et al, 2006). Full-length APC associates with CTBP in vitro and in vivo (Hamada and Bienz, 2004; Sierra et al, 2006) while Class I and Class II mutant APC proteins, which are commonly found in colorectal cancers, do not (Sierra et al, 2006; reviewed in Neufeld, 2009). CTBP repressor functions may therefore include facilitating the exchange of coactivator and corepressor complexes at WNT target genes.
Equation: APC + TCF/LEF:CTNNB1:BCL9:PYGO:MLL2:MEN1 complex + CTBP1 + BTRC => PYGO + BCL9 + TCF/LEF:CTNNB1:APC:CTBP:BTRC + MLL2 complex:MEN1
Takes place in: nucleoplasm
Where:
  TCF/LEF:CTNNB1:BCL9:PYGO:MLL2:MEN1 complex = complex of PYGO, BCL9, MLL2 complex:MEN1, TCF/LEF, CTNNB1
  PYGO = any of PYGO1, PYGO2
  BCL9 = any of BCL9, BCL9L
  MLL2 complex:MEN1 = complex of MEN1, MLL2 complex
  MLL2 complex = complex of MLL2 dimer, WRAD complex
  MLL2 dimer = complex of KMT2B(2-2062), KMT2B(2063-2715)
  WRAD complex = complex of ASH2L, RBBP5, DPY30, WDR5
  TCF/LEF = any of TCF7L2, LEF1, TCF7, TCF7L1
  TCF/LEF:CTNNB1:APC:CTBP:BTRC = complex of APC, CTBP1, TCF/LEF, CTNNB1, BTRC
PMID: 15327769, 16510874, 14600025, 19928349, 15525529
Follows, from another pathway: Recruitment of MLL2 methyltransferase complex (in Formation of the beta-catenin:TCF transactivating complex)
Leads to: step 10

Reaction 10: beta-catenin is replaced by repression complexes at the promoter
Displacement of the APC:CTBP:beta-catenin:betaTrCP complex allows subsequent recruitment of TLE:HDAC1 to TCF/LEF, re-establishing a repression complex (Sierra et al, 2006)
Equation: TLE1:HDAC1 + TCF/LEF:CTNNB1:APC:CTBP:BTRC => APC:CTBP:CTNNB1:BTRC + TCF/LEF:TLE:HDAC1
Takes place in: nucleoplasm
Where:
  TLE1:HDAC1 = complex of TLE1 tetramer, HDAC1
  APC:CTBP:CTNNB1:BTRC = complex of APC, CTBP1, CTNNB1, BTRC
  TCF/LEF:TLE:HDAC1 = complex of TLE:HDAC1, TCF/LEF
  TLE:HDAC1 = complex of TLE tetramer, HDAC1
PMID: 16510874

Reaction 11: CTNNBIP1 binds beta-catenin
CTNNBIP1 (also known as ICAT) is an 81 amino-acid protein that was identified in a two-hybrid screen to identify beta-catenin interacting partners (Tago et al, 2000). CTNNBIP1 binds directly to beta-catenin in vitro and in vivo and interferes with the formation of a TCF/LEF:beta-catenin complex (Tago et al, 2000; Daniels and Weiss et al, 2002; Graham et al, 2002). Expression of CTNNBIP1 abrogates expression of a WNT-dependent reporter gene (Tago et al, 2000).
Equation: CTNNB1 + CTNNBIP1 => CTNNBIP1:CTNNB1
Takes place in: nucleoplasm
Where:
  CTNNBIP1:CTNNB1 = complex of CTNNB1, CTNNBIP1
PMID: 10898789, 12408825, 12408824
Follows, from another pathway: Beta-catenin translocates to the nucleus (in TCF dependent signaling in response to WNT)

Reaction 12: Beta-catenin binds SOX proteins
SOX protein family members are the transcription factors that regulate many different development processes and also control homeostasis in adult tissues. SOX proteins can be either transcriptional activators or repressors depending on the cellular context and their associated interacting proteins (Kormish et al. 2010). There are over twenty SOX proteins encoded in mammalian genome of which many of these can physically interact with beta-catenin and TCF (T-cell factor) transcription factors and modulate the Wnt signaling. Evidences suggest that SOX proteins have widespread role in modulating Wnt signaling in development and disease. In most cases SOX proteins repress WNT transcriptional responses, however some SOX proteins appear to enhance WNT-regulated gene expression. The precise mechanism by which SOX proteins regulate beta-catenin/TCF activity are still unclear. Differential recruitment of transcriptional co-activators or co-repressors is one mechanism by which SOX factors can either enhance or repress Wnt-target gene transcription. Another mechanism by which some SOX proteins repress Wnt signaling is by promoting proteosome-mediated beta-catenin degradation (Kormish et al. 2010).
Human SRY binds beta-catenin through a N-terminal domain (Bernard et al. 2008), SOX6 interacts via a centrally located leucine zipper (LZ/Q) element (Iguchi et al. 2007), and mammalian SOX7, SOX9 and SOX17 all bind beta-catenin via their C-terminal regions (Zorn et al., 1999; Takash et al., 2001; Akiyama et al., 2004; Sinner et al., 2007, Kormish et al. 2010). SRY and SOX9 function in part by suppressing canonical Wnt signaling by promoting beta-catenin phosphorylation in the nucleus (Topol et al. 2009). SOX9 and SRY are involved in the regulation of mammalian sex determination and mutation in human SRY and SOX9 results in sex reversal, with female development in XY individuals (Bernard et al. 2008). SOX2 binds beta-catenin and promotes cell proliferation by transcriptionally activating the Wnt target Cyclin D1 gene in breast cancer cells (Chen et al., 2008), whereas SOX6 represses Cyclin D1 transcription in pancreatic cells (Iguchi et al., 2007). SOX7 and SOX17 reduce cyclin-D1 expression and repress proliferation by stimulating beta-catenin degradation (Sinner et al. 2007, Zhang et al. 2008, 2009).
Equation: CTNNB1 + beta-catenin binding SOX proteins => CTNNB1:SRY,SOX2,SOX3,SOX4,SOX6,SOX7,SOX9,SOX17
Takes place in: nucleoplasm
Where:
  beta-catenin binding SOX proteins = any of SRY, SOX2, SOX3, SOX4, SOX6, SOX7, SOX9, SOX17
  CTNNB1:SRY,SOX2,SOX3,SOX4,SOX6,SOX7,SOX9,SOX17 = complex of CTNNB1, beta-catenin binding SOX proteins
PMID: 15132997, 18598779, 19655378, 18819930, 17218525, 17875931, 19854293, 18456656, 11691915, 18413743, 10549281, 19631281, 17698607, 24291232, 19108950, 19047045, 17412698
Follows, from another pathway: Beta-catenin translocates to the nucleus (in TCF dependent signaling in response to WNT)

Reaction 13: CHD8 binds beta-catenin to negatively regulate WNT-dependent gene expression
CHD8 is an ATP-dependent chromatin remodeling factor that binds directly to beta-catenin to repress transcription of WNT target genes (Thompson et al, 2008; Sakamoto et al, 2000). ChIP studies show that CHD8 is recruited to the promoters of several beta-catenin-responsive targets, and knockdown of CHD8 results in induction of these target genes in vivo (Thompson et al, 2008). An N-terminal fragment of CHD was independently identified as the rat protein Duplin. Duplin was shown to negatively regulate WNT target gene expression by competing with TCF7L2 for beta-catenin binding (Sakamoto et al, 2000; Kobayashi et al, 2002). A corresponding fragment of CHD8 has not been identified in human cells and its significance is not clear.
Equation: CHD8 + CTNNB1 => CTNNB1:CHD8
Takes place in: nucleoplasm
Where:
  CTNNB1:CHD8 = complex of CHD8, CTNNB1
PMID: 10921920, 18378692, 10944533
Follows, from another pathway: Beta-catenin translocates to the nucleus (in TCF dependent signaling in response to WNT)
Leads on, in another pathway, to: CHD8:CTNNB1 represses AXIN2 expression (in CHD6, CHD7, CHD8, CHD9 subfamily); CHD8:CTNNB1 represses NKD2 expression (in CHD6, CHD7, CHD8, CHD9 subfamily); CHD8:CTNNB1 represses DKK2 expression (in CHD6, CHD7, CHD8, CHD9 subfamily)

Reaction 14: TCF:Beta-catenin binds SOX proteins
In vitro protein binding experiments have shown that mammalian SOX4, SOX13 and SOX17 can directly interact with TCF (T-cell factor) (Sinner at al. 2007). SOX4 and SOX17 can interact with either TCF or beta-catenin protein. They have opposite effects on Wnt signalling, SOX4 enhances while SOX17 represses Wnt activity (Sinner et al. 2007). SOX13 is known to repress Wnt signaling by interacting and sequestering TCF1 from the Wnt transcriptionally active complex (Melichar et al. 2007). SOX and TCF proteins interact with overlapping armadillo repeats with in beta-catenin and thus might compete for beta-catenin binding (Kormish et al. 2010).
Equation: SOX4,SOX13,SOX17 + TCF/LEF:CTNNB1 => TCF/LEF:CTNNB1:SOX4,SOX13,SOX17
Takes place in: nucleoplasm
Where:
  SOX4,SOX13,SOX17 = any of SOX13, SOX17, SOX4
  TCF/LEF:CTNNB1 = complex of TCF/LEF, CTNNB1
  TCF/LEF:CTNNB1:SOX4,SOX13,SOX17 = complex of SOX4,SOX13,SOX17, TCF/LEF:CTNNB1
PMID: 17218525, 17875931
Follows, from another pathway: Beta-catenin displaces TLE:HDAC1 from TCF/LEF (in Formation of the beta-catenin:TCF transactivating complex)

Participating genes (44): AKT1, AKT2, APC, ASH2L, BCL9, BCL9L, BTRC, CBY1, CHD8, CTBP1, CTNNB1, CTNNBIP1, DPY30, HDAC1, KMT2B, LEF1, MEN1, PYGO1, PYGO2, RBBP5, RPS27A, SOX13, SOX17, SOX2, SOX3, SOX4, SOX6, SOX7, SOX9, SRY, TCF7, TCF7L1, TCF7L2, TLE1, TLE2, TLE3, TLE4, UBA52, UBB, UBC, WDR5, XIAP, XPO1, YWHAZ